RMDN3 (family with sequence similarity 82, member A2)
Signalling relations curated in SPIKE. Organism: Homo sapiens.

- Interacts with: YWHAZ (Y2H) [PMID 20936779]; YWHAG (Y2H) [PMID 15324660, 17145710, 17353931]; YWHAB (Y2H) [PMID 15324660, 17145710, 17353931]